# nicotinate phosphoribosyltransferase (pncB2, PA4376)

Organism: Pseudomonas aeruginosa PAO1
Location: Cytoplasmic
General function: cofactor biosynthetic process, NAD biosynthetic process
Specific function: nicotinate phosphoribosyltransferase activity, nicotinate-nucleotide diphosphorylase (carboxylating) activity

## Reactions
nicotinate + 5-phospho-α-D-ribose 1-diphosphate + ATP + H2O => β-nicotinate D-ribonucleotide + ADP + diphosphate + phosphate

## Gene Ontology
Function: nicotinate phosphoribosyltransferase activity; nicotinate-nucleotide diphosphorylase (carboxylating) activity
Process: cofactor biosynthetic process; NAD biosynthetic process